Pathway figure: Representation of the resistance mechanisms to the vemurafenib
Paper: Targeting the Cellular Signaling: BRAF Inhibition and Beyond for the Treatment of Metastatic Malignant Melanoma. Felipe Ades, et al. Dermatol Res Pract. 2012;2012:259170. PMC3246694, F2
Possible Mus musculus genes, matched automatically to the figure's text: Nras, ras, Braf, oe

Caption: Representation of the resistance mechanisms to the vemurafenib. (a) Vemurafenib causes cell death by inhibiting V600E BRAF kinase activity and signaling transduction through the MAPK pathway. (b) New mutations in the NRAS causes heterodimerization of BRAF/CRAF and reactivation of the signaling pathway. (c) and (d) Phosphorylation of ERK independent of RAF stimulation is the result of the overexpression of COT (c) and of the additional mutation in MEK kinase (d). (e) Overexpression of PDGFRβ can lead to resistance to vemurafenib treatment independent from the continuous inhibition of the MAPK pathway.
